Caption: Molecular docking results of bufalin and EGFR protein. EGFR: Epidermal growth factor receptor.
Paper: Bufalin suppresses ovarian cancer cell proliferation via EGFR pathway. Lei Dou, et al. Chin Med J (Engl). 2022 Feb 20;135(4):456-461. PMC8869555, F4
Pathway figure: Bufalin suppresses ovarian cancer cell proliferation via EGFR pathway
